Possible Homo sapiens genes, matched automatically to the figure's text: DKK1, LRP6, APC, CTNNB1
Possible Mus musculus genes, matched automatically to the figure's text: Dkk1, Lrp6, Apc, Ctnnb1

Caption: Canonical Wnt signaling. Left panel: binding of Wnts to Frizzled receptors and co-receptor LRP5/6 induces association of Axin with phosphorylated LRP6 and recruitment of Dvl and CK1 in a complex that binds and inhibits Gsk3β. Blockade of Gsk3β results in the accumulation of β-catenin in the cytoplasm, which translocates to the nucleus to induce gene expression. Right panel: Dkk1 is a secreted Wnt antagonist that binds to the LRP5/6. Hence, Wnts can no longer signal through the canonical pathway and inhibit Gsk3β, which in turn phosphorylates β-catenin, targeting it for degradation by the proteasome.
Paper: Dysfunction of Wnt signaling and synaptic disassembly in neurodegenerative diseases. Silvia A. Purro, et al. J Mol Cell Biol. 2014 Feb;6(1):75-80. PMC4344549, F1
Pathway figure: Canonical Wnt signaling
